Regulon: Zur regulon
Species: Renibacterium salmoninarum ATCC 33209
Database: RegPrecise 3
Biological process: Zinc homeostasis
Effector: Zinc ion, (Zn2+)
Regulator family: FUR
Regulator locus tag: RSal33209_1401
Regulog: Zur - Micrococcineae
Regulator type: Transcription factor
Regulation mode: repressor
Size: 7 genes in 4 operons
Method: comparative genomics reconstruction; positions are relative to the first gene's start codon

Regulated operons:
- yciC-rpmJ2. Site: AAATGAGAATCATTCGCATGT at -33 (score 5). Genes: yciC (RSal33209_1680): Putative metal chaperone, involved in Zn homeostasis, GTPase of COG0523 family; rpmJ2 (RSal33209_1679): LSU ribosomal protein L36p.
- RSal33209_0614. Site: TAATGATCATGATGATCATTA at -39 (score 5.7). Genes: RSal33209_0614: NADH-FMN oxidoreductase.
- RSal33209_0615. Site: TAATGATCATCATGATCATTA at -109 (score 5.7). Genes: RSal33209_0615: transcriptional regulator, GntR family.
- znuA-znuC-znuB. Sites: TTATGCGAATGATTCCGATTA at -103 (score 4.5); TGTTGCACATCATTCTCGATA at -62 (score 4.4). Genes: znuA (RSal33209_1398): Zinc ABC transporter, periplasmic-binding protein ZnuA; znuC (RSal33209_1399): Zinc ABC transporter, ATP-binding protein ZnuC; znuB (RSal33209_1400): Zinc ABC transporter, inner membrane permease protein ZnuB.
